(S)-3-Hydroxyisobutyrate (cpd19043) in ModelSEED biochemistry

formula C4H7O3, charge -1, mass 104.0; SMILES C[C@H](CO)C(=O)[O-]; InChIKey DBXBTMSZEOQQDU-GSVOUGTGSA-M

Synonyms: (2R)-3-hydroxy-2-methylpropanoate; (R)-3-Hydroxyisobutyric acid; (R)-3-OH-iso-but; (R)-3-OH-isobutyrate; (R)-3-hydroxy-2-methylpropanoate; (R)-3-hydroxy-isobutanoate; (R)-3-hydroxy-isobutyrate; (R)-3-hydroxy-2-methylpropionate

KEGG C06001; MetaCyc CPD-12176; ChEBI 141211; BiGG 3hmp

Formed in:
- H2O + 3-Hydroxyisobutyryl-CoA => CoA + H+ + (S)-3-Hydroxyisobutyrate (rxn15401, EC 3.1.2.4)
- H2O + (S)-3-Hydroxyisobutyryl-CoA => CoA + H+ + (S)-3-Hydroxyisobutyrate (rxn39480)
Consumed in:
- NAD + (S)-3-Hydroxyisobutyrate <=> NADH + H+ + (S)-Methylmalonate semialdehyde (rxn15510, EC 1.1.1.31, 1.1.1.35)
- NAD + (S)-3-Hydroxyisobutyrate <=> NADH + H+ + M_R_Methylmalonate_semialdehyde (rxn54191)